Organism: Saccharomyces cerevisiae S288C
Source: Saccharomyces Genome Database (part 2 of 2)

- SWI3 (YJL176C), Swi3p: chromatin immunoprecipitation-chip, cellular response to heat
- RPL17B (YJL177W), 60S ribosomal protein uL22 RPL17B: chromatin immunoprecipitation-chip, cellular response to heat
- PRP21 (YJL203W), Prp21p: chromatin immunoprecipitation-chip, cellular response to heat
- YJL206C, uncharacterized protein: chromatin immunoprecipitation-chip, cellular response to heat
- LAA1 (YJL207C), AP-1 complex accessory protein LAA1: chromatin immunoprecipitation-chip, cellular response to heat
- MPP10 (YJR002W), rRNA-processing protein MPP10: chromatin immunoprecipitation-chip, cellular response to heat
- CAL4 (YJR011C), Cal4p: chromatin immunoprecipitation-chip
- GPI14 (YJR013W), glycosylphosphatidylinositol-alpha 1,4 mannosyltransferase I: chromatin immunoprecipitation-chip, cellular response to heat; chromatin immunoprecipitation-chip
- REC107 (YJR021C), Rec107p: chromatin immunoprecipitation-chip, cellular response to heat
- BNA1 (YJR025C), 3-hydroxyanthranilate 3,4-dioxygenase: chromatin immunoprecipitation-chip, cellular response to heat
- BFA1 (YJR053W), Bfa1p: chromatin immunoprecipitation-chip, cellular response to heat
- MNN14 (YJR061W), Mnn14p: chromatin immunoprecipitation-chip, cellular response to heat
- YJR079W, uncharacterized protein: chromatin immunoprecipitation-chip, cellular response to heat
- AIM24 (YJR080C), Aim24p: chromatin immunoprecipitation-chip, cellular response to heat
- MET5 (YJR137C), sulfite reductase (NADPH) subunit beta: microarray RNA expression level
- HIR3 (YJR140C), Hir3p: chromatin immunoprecipitation-chip, cellular response to heat
- IPA1 (YJR141W), putative polyadenylation protein: chromatin immunoprecipitation-chip, cellular response to heat
- MET14 (YKL001C), adenylyl-sulfate kinase: microarray RNA expression level
- AUR1 (YKL004W), inositol phosphorylceramide synthase: chromatin immunoprecipitation-chip, cellular response to heat
- CCE1 (YKL011C), cruciform cutting endonuclease: chromatin immunoprecipitation-chip, cellular response to heat
- SKA1 (YKL023W), Ska1p: chromatin immunoprecipitation-chip, cellular response to heat
- TUL1 (YKL034W), ubiquitin-protein ligase TUL1: chromatin immunoprecipitation-chip, cellular response to heat
- CSE4 (YKL049C), centromeric DNA-binding histone H3-like protein CSE4: chromatin immunoprecipitation-chip, cellular response to heat
- MDM35 (YKL053C-A), Mdm35p: chromatin immunoprecipitation-chip, cellular response to heat
- BLI1 (YKL061W), Bli1p: chromatin immunoprecipitation-chip, cellular response to heat
- SMY1 (YKL079W), Smy1p: chromatin immunoprecipitation-chip, cellular response to heat
- TEF4 (YKL081W), translation elongation factor EF1B gamma: chromatin immunoprecipitation-chip, cellular response to heat
- MIF2 (YKL089W), Mif2p: chromatin immunoprecipitation-chip, cellular response to heat
- CWP1 (YKL096W), Cwp1p: microarray RNA expression level
- CWP2 (YKL096W-A), Cwp2p: microarray RNA expression level
- SEG2 (YKL105C), Seg2p: chromatin immunoprecipitation-chip, cellular response to heat
- SHE2 (YKL130C), She2p: chromatin immunoprecipitation-chip, cellular response to heat
- OCT1 (YKL134C), metalloendopeptidase: chromatin immunoprecipitation-chip, cellular response to heat
- SDH3 (YKL141W), succinate dehydrogenase cytochrome b subunit SDH3: chromatin immunoprecipitation-chip, cellular response to heat
- AVT3 (YKL146W), Avt3p: chromatin immunoprecipitation-chip, cellular response to heat
- ELF1 (YKL160W), Elf1p: chromatin immunoprecipitation-chip
- KDX1 (YKL161C), putative protein kinase KDX1: chromatin immunoprecipitation-chip
- EBP2 (YKL172W), Ebp2p: chromatin immunoprecipitation-chip, cellular response to heat
- SPE1 (YKL184W), ornithine decarboxylase SPE1: chromatin immunoprecipitation-chip, cellular response to heat
- ACP1 (YKL192C), acyl carrier protein: chromatin immunoprecipitation-chip, cellular response to heat
- PEX1 (YKL197C), AAA family ATPase peroxin 1: chromatin immunoprecipitation-chip, cellular response to heat
- URA1 (YKL216W), dihydroorotate dehydrogenase: chromatin immunoprecipitation-chip, cellular response to heat
- JEN1 (YKL217W), monocarboxylate/H+ symporter: chromatin immunoprecipitation-chip, cellular response to heat
- RSC4 (YKR008W), Rsc4p: chromatin immunoprecipitation-chip, cellular response to heat
- SPO14 (YKR031C), phospholipase D: chromatin immunoprecipitation-chip, cellular response to heat
- DID2 (YKR035W-A), Did2p: chromatin immunoprecipitation-chip, cellular response to heat
- CAF4 (YKR036C), Caf4p: chromatin immunoprecipitation-chip, cellular response to heat
- KTR2 (YKR061W), mannosyltransferase KTR2: chromatin immunoprecipitation-chip, cellular response to heat
- OAF3 (YKR064W), Oaf3p: chromatin immunoprecipitation-chip, cellular response to heat
- YKR070W, uncharacterized protein: chromatin immunoprecipitation-chip, cellular response to heat
- SIS2 (YKR072C), phosphopantothenoylcysteine decarboxylase complex subunit SIS2: chromatin immunoprecipitation-chip, cellular response to heat
- DAD2 (YKR083C), Dad2p: chromatin immunoprecipitation-chip, cellular response to heat
- PTR2 (YKR093W), Ptr2p: chromatin immunoprecipitation-chip, cellular response to heat
- PCC1 (YKR095W-A), chromatin DNA-binding EKC/KEOPS complex subunit PCC1: chromatin immunoprecipitation-chip, cellular response to heat
- FLO10 (YKR102W), Flo10p: chromatin immunoprecipitation-chip, cellular response to heat
- NFT1 (YKR103W), putative multidrug transporter NFT1: chromatin immunoprecipitation-chip, cellular response to heat
- ORC3 (YLL004W), origin recognition complex subunit 3: chromatin immunoprecipitation-chip, cellular response to heat
- HSP104 (YLL026W), chaperone ATPase HSP104: microarray RNA expression level
- FRA1 (YLL029W), aminopeptidase P: chromatin immunoprecipitation-chip, cellular response to heat
- FPS1 (YLL043W), Fps1p: chromatin immunoprecipitation-chip, cellular response to heat
- AQY2 (YLL052C), Aqy2p: chromatin immunoprecipitation-chip, cellular response to heat
- JLP1 (YLL057C), sulfonate dioxygenase: chromatin immunoprecipitation-chip, cellular response to heat
- GTT2 (YLL060C), glutathione transferase GTT2: chromatin immunoprecipitation-chip, cellular response to heat
- YEH2 (YLR020C), sterol esterase: chromatin immunoprecipitation-chip, cellular response to heat
- IZH3 (YLR023C), Izh3p: chromatin immunoprecipitation-chip, cellular response to heat
- YLR030W, uncharacterized protein: chromatin immunoprecipitation-chip, cellular response to heat
- RSC58 (YLR033W), Rsc58p: chromatin immunoprecipitation-chip, cellular response to heat
- SND2 (YLR065C), Snd2p: chromatin immunoprecipitation-chip, cellular response to heat
- SPC3 (YLR066W), signal peptidase complex subunit SPC3: chromatin immunoprecipitation-chip, cellular response to heat
- CSF1 (YLR087C), Csf1p: chromatin immunoprecipitation-chip, cellular response to heat
- GAA1 (YLR088W), GPI-anchor transamidase subunit GAA1: chromatin immunoprecipitation-chip, cellular response to heat
- SUL2 (YLR092W), sulfate permease: microarray RNA expression level
- GIS3 (YLR094C), Gis3p: chromatin immunoprecipitation-chip
- IOC2 (YLR095C), Ioc2p: chromatin immunoprecipitation-chip, cellular response to heat
- ICT1 (YLR099C), lysophosphatidic acid acyltransferase ICT1: chromatin immunoprecipitation-chip, cellular response to heat
- APC9 (YLR102C), anaphase promoting complex subunit 9: chromatin immunoprecipitation-chip, cellular response to heat
- REA1 (YLR106C), AAA family ATPase midasin: chromatin immunoprecipitation-chip, cellular response to heat
- YLR108C, uncharacterized protein: chromatin immunoprecipitation-chip, cellular response to heat
- CCW12 (YLR110C), Ccw12p: chromatin immunoprecipitation-chip, cellular response to heat
- YLR126C, putative amidotransferase: chromatin immunoprecipitation-chip, cellular response to heat
- DIP2 (YLR129W), snoRNA-binding rRNA-processing protein DIP2: chromatin immunoprecipitation-chip, cellular response to heat
- TIS11 (YLR136C), Tis11p: microarray RNA expression level
- NHA1 (YLR138W), Nha1p: chromatin immunoprecipitation-chip, cellular response to heat
- PUT1 (YLR142W), proline dehydrogenase: chromatin immunoprecipitation-chip, cellular response to heat
- SPE4 (YLR146C), spermine synthase: chromatin immunoprecipitation-chip, cellular response to heat
- YLR162W, uncharacterized protein: microarray RNA expression level
- RRT15 (YLR162W-A), Rrt15p: microarray RNA expression level
- RPS31 (YLR167W), ubiquitin-40S ribosomal protein eS31 RPS31 fusion protein: chromatin immunoprecipitation-chip, cellular response to heat
- TFS1 (YLR178C), Tfs1p: chromatin immunoprecipitation-chip, cellular response to heat
- SAM1 (YLR180W), methionine adenosyltransferase SAM1: chromatin immunoprecipitation-chip, cellular response to heat
- NCW2 (YLR194C), Ncw2p: microarray RNA expression level
- TUB4 (YLR212C), gamma-tubulin: chromatin immunoprecipitation-chip, cellular response to heat
- RSA3 (YLR221C), Rsa3p: chromatin immunoprecipitation-chip, cellular response to heat
- UTP13 (YLR222C), U3 snoRNA-associated protein UTP13: chromatin immunoprecipitation-chip, cellular response to heat
- IFH1 (YLR223C), Ifh1p: chromatin immunoprecipitation-chip, cellular response to heat
- ERF2 (YLR246W), palmitoyltransferase ERF2: chromatin immunoprecipitation-chip, cellular response to heat
- IRC20 (YLR247C), E3 ubiquitin-protein ligase IRC20: chromatin immunoprecipitation-chip, cellular response to heat
- YEF3 (YLR249W), translation elongation factor EF-3: chromatin immunoprecipitation-chip, cellular response to heat
- YLR257W, uncharacterized protein: microarray RNA expression level
- RED1 (YLR263W), Red1p: chromatin immunoprecipitation-chip, cellular response to heat
- ECI1 (YLR284C), dodecenoyl-CoA isomerase: chromatin immunoprecipitation-chip, cellular response to heat
- MEC3 (YLR288C), Mec3p: chromatin immunoprecipitation-chip, cellular response to heat
- GUF1 (YLR289W), GTPase GUF1: chromatin immunoprecipitation-chip, cellular response to heat
- GSP1 (YLR293C), Ran GTPase GSP1: chromatin immunoprecipitation-chip, cellular response to heat
- YLR297W, uncharacterized protein: chromatin immunoprecipitation-chip, cellular response to heat
- EXG1 (YLR300W), glucan 1,3-beta-glucosidase: chromatin immunoprecipitation-chip, cellular response to heat
- ACO1 (YLR304C), aconitate hydratase ACO1: chromatin immunoprecipitation-chip, cellular response to heat
- STT4 (YLR305C), 1-phosphatidylinositol 4-kinase STT4: chromatin immunoprecipitation-chip, cellular response to heat
- EST2 (YLR318W), telomerase reverse transcriptase: chromatin immunoprecipitation-chip, cellular response to heat
- RPL38 (YLR325C), 60S ribosomal protein eL38 RPL38: chromatin immunoprecipitation-chip, cellular response to heat
- BUD8 (YLR353W), Bud8p: chromatin immunoprecipitation-chip, cellular response to heat
- GRX8 (YLR364W), glutathione-disulfide reductase GRX8: chromatin immunoprecipitation-chip, cellular response to heat
- ARC18 (YLR370C), Arc18p: chromatin immunoprecipitation-chip, cellular response to heat
- SEI1 (YLR404W), seipin: chromatin immunoprecipitation-chip, cellular response to heat
- GAG1 (YLR407W), Gag1p: chromatin immunoprecipitation-chip, cellular response to heat
- VIP1 (YLR410W), inositol polyphosphate kinase VIP1: chromatin immunoprecipitation-chip, cellular response to heat
- PUN1 (YLR414C), Pun1p: chromatin immunoprecipitation-chip, cellular response to heat
- MAG2 (YLR427W), RING-type E3 ubiquitin transferase MAG2: chromatin immunoprecipitation-chip, cellular response to heat
- VMA6 (YLR447C), H(+)-transporting V0 sector ATPase subunit d: chromatin immunoprecipitation-chip, cellular response to heat
- RPL6B (YLR448W), 60S ribosomal protein eL6 RPL6B: chromatin immunoprecipitation-chip, cellular response to heat
- MIN4 (YML007C-A), Min4p: chromatin immunoprecipitation-chip, cellular response to heat
- ERG6 (YML008C), sterol 24-C-methyltransferase: chromatin immunoprecipitation-chip, cellular response to heat
- SPT5 (YML010W), transcription elongation factor SPT5: chromatin immunoprecipitation-chip, cellular response to heat
- RAD33 (YML011C), Rad33p: chromatin immunoprecipitation-chip, cellular response to heat
- CGI121 (YML036W), Cgi121p: chromatin immunoprecipitation-chip, cellular response to heat
- RSE1 (YML049C), U2 snRNP complex subunit RSE1: chromatin immunoprecipitation-chip, cellular response to heat
- SUR7 (YML052W), Sur7p: chromatin immunoprecipitation-chip, cellular response to heat
- YML053C, uncharacterized protein: chromatin immunoprecipitation-chip, cellular response to heat
- RPS1B (YML063W), 40S ribosomal protein eS1 RPS1B: chromatin immunoprecipitation-chip, cellular response to heat
- TAF13 (YML098W), Taf13p: chromatin immunoprecipitation-chip, cellular response to heat
- MDM1 (YML104C), Mdm1p: chromatin immunoprecipitation-chip, cellular response to heat
- PML39 (YML107C), Pml39p: microarray RNA expression level
- COX14 (YML129C), Cox14p: chromatin immunoprecipitation-chip, cellular response to heat
- MVP1 (YMR004W), Mvp1p: chromatin immunoprecipitation-chip, cellular response to heat
- ADI1 (YMR009W), acireductone dioxygenase (Ni2+-requiring): chromatin immunoprecipitation-chip, cellular response to heat
- PEX9 (YMR018W), Pex9p: chromatin immunoprecipitation-chip, cellular response to heat
- YMR027W, putative methyltransferase: chromatin immunoprecipitation-chip, cellular response to heat
- TAP42 (YMR028W), Tap42p: chromatin immunoprecipitation-chip, cellular response to heat
- MOT3 (YMR070W), Mot3p: chromatin immunoprecipitation-chip, cellular response to heat
- TVP18 (YMR071C), Tvp18p: chromatin immunoprecipitation-chip, cellular response to heat
- YMR085W, uncharacterized protein: microarray RNA expression level
- AIP1 (YMR092C), Aip1p: chromatin immunoprecipitation-chip, cellular response to heat
- UTP15 (YMR093W), snoRNA-binding rRNA-processing protein UTP15: chromatin immunoprecipitation-chip, cellular response to heat
- SNZ1 (YMR096W), pyridoxine biosynthesis protein SNZ1: chromatin immunoprecipitation-chip, cellular response to heat
- LAF1 (YMR102C), Laf1p: microarray RNA expression level
- RPL15B (YMR121C), 60S ribosomal protein eL15 RPL15B: chromatin immunoprecipitation-chip, cellular response to heat
- ECM16 (YMR128W), ATP-dependent RNA helicase ECM16: chromatin immunoprecipitation-chip, cellular response to heat
- GAT2 (YMR136W), Gat2p: microarray RNA expression level
- SIP5 (YMR140W), Sip5p: chromatin immunoprecipitation-chip, cellular response to heat
- NDE1 (YMR145C), NADH-ubiquinone reductase (H(+)-translocating) NDE1: microarray RNA expression level
- NUP53 (YMR153W), FG-nucleoporin NUP53: chromatin immunoprecipitation-chip, cellular response to heat
- YMR155W, uncharacterized protein: chromatin immunoprecipitation-chip, cellular response to heat
- TPP1 (YMR156C), polynucleotide 3'-phosphatase: chromatin immunoprecipitation-chip, cellular response to heat
- SSO2 (YMR183C), syntaxin: chromatin immunoprecipitation-chip, cellular response to heat
- ADD37 (YMR184W), Add37p: chromatin immunoprecipitation-chip, cellular response to heat
- RAD14 (YMR201C), DNA repair protein RAD14: chromatin immunoprecipitation-chip, cellular response to heat
- MRE11 (YMR224C), MRX complex nuclease subunit: chromatin immunoprecipitation-chip, cellular response to heat
- MRPL44 (YMR225C), mitochondrial 54S ribosomal protein mL53 MRPL44: chromatin immunoprecipitation-chip, cellular response to heat
- YHM2 (YMR241W), Yhm2p: chromatin immunoprecipitation-chip, cellular response to heat
- YMR242W-A, uncharacterized protein: chromatin immunoprecipitation-chip, cellular response to heat
- GAD1 (YMR250W), glutamate decarboxylase GAD1: microarray RNA expression level
- GTO3 (YMR251W), omega-class glutathione transferase: chromatin immunoprecipitation-chip, cellular response to heat
- HOR7 (YMR251W-A), Hor7p: chromatin immunoprecipitation-chip, cellular response to heat
- GFD1 (YMR255W), Gfd1p: chromatin immunoprecipitation-chip, cellular response to heat
- ROY1 (YMR258C), Roy1p: chromatin immunoprecipitation-chip, cellular response to heat
- TIF11 (YMR260C), translation initiation complex factor eIF1A: chromatin immunoprecipitation-chip, cellular response to heat
- YMR265C, uncharacterized protein: chromatin immunoprecipitation-chip, cellular response to heat
- RSN1 (YMR266W), Rsn1p: chromatin immunoprecipitation-chip, cellular response to heat
- CAT8 (YMR280C), DNA-binding transcription factor CAT8: chromatin immunoprecipitation-chip, cellular response to heat
- HAS1 (YMR290C), ATP-dependent RNA helicase HAS1: chromatin immunoprecipitation-chip, cellular response to heat
- LCB1 (YMR296C), serine C-palmitoyltransferase LCB1: chromatin immunoprecipitation-chip, cellular response to heat
- YMR316C-A, uncharacterized protein: microarray RNA expression level
- DIA1 (YMR316W), Dia1p: microarray RNA expression level
- RLP7 (YNL002C), Rlp7p: chromatin immunoprecipitation-chip, cellular response to heat
- PUB1 (YNL016W), Pub1p: chromatin immunoprecipitation-chip, cellular response to heat
- SSN8 (YNL025C), cyclin-dependent protein serine/threonine kinase regulator SSN8: chromatin immunoprecipitation-chip, cellular response to heat
- NCE103 (YNL036W), carbonate dehydratase NCE103: microarray RNA expression level
- MET4 (YNL103W), Met4p: chromatin immunoprecipitation-chip, cellular response to heat
- DCP2 (YNL118C), decapping enzyme complex catalytic subunit: chromatin immunoprecipitation-chip, cellular response to heat
- MRP35 (YNL122C), mitochondrial 54S ribosomal protein bL35m MRP35: chromatin immunoprecipitation-chip, cellular response to heat
- YNL146W, uncharacterized protein: microarray RNA expression level
- RPL42A (YNL162W), 60S ribosomal protein eL42 RPL42A: chromatin immunoprecipitation-chip, cellular response to heat
- UBP10 (YNL186W), ubiquitin-specific protease UBP10: chromatin immunoprecipitation-chip, cellular response to heat
- YNL193W, uncharacterized protein: chromatin immunoprecipitation-chip, cellular response to heat
- ELA1 (YNL230C), elongin A: chromatin immunoprecipitation-chip, cellular response to heat
- PDR16 (YNL231C), phosphatidylinositol transporter: chromatin immunoprecipitation-chip, cellular response to heat
- KEX2 (YNL238W), kexin KEX2: chromatin immunoprecipitation-chip, cellular response to heat
- TEX1 (YNL253W), Tex1p: chromatin immunoprecipitation-chip, cellular response to heat
- POL2 (YNL262W), DNA polymerase epsilon catalytic subunit: chromatin immunoprecipitation-chip, cellular response to heat
- PIK1 (YNL267W), 1-phosphatidylinositol 4-kinase: chromatin immunoprecipitation-chip, cellular response to heat
- LYP1 (YNL268W), lysine permease: chromatin immunoprecipitation-chip, cellular response to heat
- ALP1 (YNL270C), arginine permease ALP1: chromatin immunoprecipitation-chip, cellular response to heat
- YNL276C: microarray RNA expression level
- MET2 (YNL277W), homoserine O-acetyltransferase: microarray RNA expression level
- CUS2 (YNL286W), U2 snRNP complex subunit CUS2: chromatin immunoprecipitation-chip, cellular response to heat
- PCL1 (YNL289W), Pcl1p: microarray RNA expression level
- MID1 (YNL291C), Mid1p: chromatin immunoprecipitation-chip, cellular response to heat
- MRPS18 (YNL306W), mitochondrial 37S ribosomal protein uS11m MRPS18: chromatin immunoprecipitation-chip, cellular response to heat
- ZIM17 (YNL310C), Zim17p: chromatin immunoprecipitation-chip, cellular response to heat
- EMW1 (YNL313C), tetratricopeptide repeat-containing protein EMW1: chromatin immunoprecipitation-chip, cellular response to heat
- DAL82 (YNL314W), Dal82p: chromatin immunoprecipitation-chip, cellular response to heat
- ATP11 (YNL315C), Atp11p: chromatin immunoprecipitation-chip, cellular response to heat
- EGT2 (YNL327W), Egt2p: chromatin immunoprecipitation-chip, cellular response to heat
- PEX6 (YNL329C), AAA family ATPase peroxin 6: chromatin immunoprecipitation-chip, cellular response to heat
- SNZ2 (YNL333W), pyridoxine biosynthesis protein SNZ2: chromatin immunoprecipitation-chip, cellular response to heat
- URK1 (YNR012W), uridine kinase URK1: chromatin immunoprecipitation-chip, cellular response to heat
- SNF12 (YNR023W), Snf12p: chromatin immunoprecipitation-chip, cellular response to heat
- ALG12 (YNR030W), dolichyl-P-Man:Man(7)GlcNAc(2)-PP-dolichol alpha-1,6-mannosyltransferase: chromatin immunoprecipitation-chip, cellular response to heat
- RPB11 (YOL005C), DNA-directed RNA polymerase II core subunit RPB11: chromatin immunoprecipitation-chip, cellular response to heat
- YOL014W, uncharacterized protein: microarray RNA expression level
- CMK2 (YOL016C), calmodulin-dependent protein kinase CMK2: microarray RNA expression level
- ESC8 (YOL017W), Esc8p: chromatin immunoprecipitation-chip, cellular response to heat
- TAT2 (YOL020W), aromatic amino acid transmembrane transporter TAT2: chromatin immunoprecipitation-chip, cellular response to heat
- MDM20 (YOL076W), Mdm20p: chromatin immunoprecipitation-chip, cellular response to heat
- BRX1 (YOL077C), ribosome biogenesis protein BRX1: chromatin immunoprecipitation-chip, cellular response to heat
- DUF1 (YOL087C), Duf1p: chromatin immunoprecipitation-chip, cellular response to heat
- SPO21 (YOL091W), Spo21p: chromatin immunoprecipitation-chip, cellular response to heat
- MCH4 (YOL119C), Mch4p: microarray RNA expression level
- RPS19A (YOL121C), 40S ribosomal protein eS19 RPS19A: chromatin immunoprecipitation-chip, cellular response to heat
- TRM13 (YOL125W), tRNA:m4X modification enzyme: chromatin immunoprecipitation-chip, cellular response to heat; chromatin immunoprecipitation-chip
- MDH2 (YOL126C), malate dehydrogenase MDH2: chromatin immunoprecipitation-chip
- YGK3 (YOL128C), serine/threonine protein kinase YGK3: chromatin immunoprecipitation-chip, cellular response to heat
- CDC33 (YOL139C), translation initiation factor eIF4E: chromatin immunoprecipitation-chip, cellular response to heat
- NOP8 (YOL144W), Nop8p: chromatin immunoprecipitation-chip, cellular response to heat
- ENB1 (YOL158C), Enb1p: chromatin immunoprecipitation-chip, cellular response to heat; microarray RNA expression level
- TIR2 (YOR010C), putative GPI-anchored mannoprotein: microarray RNA expression level
- AKR2 (YOR034C), putative palmitoyltransferase AKR2: microarray RNA expression level
- TOM6 (YOR045W), Tom6p: chromatin immunoprecipitation-chip, cellular response to heat
- RAT1 (YOR048C), ssRNA exonuclease RAT1: chromatin immunoprecipitation-chip, cellular response to heat
- VHS3 (YOR054C), phosphopantothenoylcysteine decarboxylase complex subunit VHS3: chromatin immunoprecipitation-chip, cellular response to heat
- VAM10 (YOR068C), Vam10p: chromatin immunoprecipitation-chip, cellular response to heat
- VPS5 (YOR069W), sorting nexin 1: chromatin immunoprecipitation-chip, cellular response to heat
- SKI7 (YOR076C), Ski7p: chromatin immunoprecipitation-chip, cellular response to heat
- AZF1 (YOR113W), Azf1p: chromatin immunoprecipitation-chip, cellular response to heat
- TRS33 (YOR115C), Trs33p: chromatin immunoprecipitation-chip, cellular response to heat
- RGA1 (YOR127W), GTPase-activating protein RGA1: chromatin immunoprecipitation-chip, cellular response to heat
- SFL1 (YOR140W), Sfl1p: chromatin immunoprecipitation-chip, cellular response to heat
- SPP2 (YOR148C), spliceosome ATPase-activating subunit SPP2: chromatin immunoprecipitation-chip, cellular response to heat
- ATG40 (YOR152C), Atg40p: chromatin immunoprecipitation-chip, cellular response to heat
- SME1 (YOR159C), mRNA splicing protein SME1: chromatin immunoprecipitation-chip, cellular response to heat
- MTR10 (YOR160W), mRNA transport regulator MTR10: chromatin immunoprecipitation-chip, cellular response to heat; microarray RNA expression level
- YOR186W, uncharacterized protein: chromatin immunoprecipitation-chip, cellular response to heat
- IES4 (YOR189W), Ies4p: chromatin immunoprecipitation-chip, cellular response to heat
- SPR1 (YOR190W), glucan 1,3-beta-glucosidase: chromatin immunoprecipitation-chip, cellular response to heat
- RCN2 (YOR220W), Rcn2p: microarray RNA expression level
- KIN4 (YOR233W), putative serine/threonine protein kinase KIN4: chromatin immunoprecipitation-chip, cellular response to heat
- HES1 (YOR237W), oxysterol-binding protein related protein HES1: chromatin immunoprecipitation-chip, cellular response to heat
- MET7 (YOR241W), tetrahydrofolate synthase: chromatin immunoprecipitation-chip, cellular response to heat
- APC5 (YOR249C), anaphase promoting complex subunit 5: chromatin immunoprecipitation-chip, cellular response to heat
- TPO4 (YOR273C), Tpo4p: microarray RNA expression level
- RRS1 (YOR294W), ribosome biogenesis protein RRS1: chromatin immunoprecipitation-chip, cellular response to heat
- MCH5 (YOR306C), riboflavin transporter: microarray RNA expression level
- NOP58 (YOR310C), RNA-processing protein NOP58: chromatin immunoprecipitation-chip, cellular response to heat
- RPL20B (YOR312C), 60S ribosomal protein eL20 RPL20B: chromatin immunoprecipitation-chip, cellular response to heat
- MNE1 (YOR350C), Mne1p: chromatin immunoprecipitation-chip, cellular response to heat
- SOG2 (YOR353C), Sog2p: chromatin immunoprecipitation-chip, cellular response to heat
- VTS1 (YOR359W), Vts1p: chromatin immunoprecipitation-chip, cellular response to heat
- RPS12 (YOR369C), 40S ribosomal protein eS12 RPS12: chromatin immunoprecipitation-chip, cellular response to heat
- GDH1 (YOR375C), glutamate dehydrogenase (NADP(+)) GDH1: microarray RNA expression level
- FIT2 (YOR382W), Fit2p: microarray RNA expression level
- FIT3 (YOR383C), Fit3p: microarray RNA expression level
- YOR385W, uncharacterized protein: chromatin immunoprecipitation-chip, cellular response to heat; microarray RNA expression level
- TFC8 (YPL007C), transcription factor TFIIIC subunit TFC8: chromatin immunoprecipitation-chip, cellular response to heat
- CHL1 (YPL008W), DNA helicase: chromatin immunoprecipitation-chip, cellular response to heat
- CIP1 (YPL014W), Cip1p: microarray RNA expression level
- VTC3 (YPL019C), vacuolar transporter chaperone: chromatin immunoprecipitation-chip, cellular response to heat
- ECM23 (YPL021W), Ecm23p: chromatin immunoprecipitation-chip, cellular response to heat
- RMI1 (YPL024W), Rmi1p: chromatin immunoprecipitation-chip, cellular response to heat
- ELC1 (YPL046C), elongin C: chromatin immunoprecipitation-chip, cellular response to heat
- LCL1 (YPL056C), Lcl1p: chromatin immunoprecipitation-chip, cellular response to heat
- VPS28 (YPL065W), ESCRT-I subunit protein VPS28: chromatin immunoprecipitation-chip, cellular response to heat
- RGL1 (YPL066W), Rgl1p: chromatin immunoprecipitation-chip, cellular response to heat
- GCR1 (YPL075W), transcription regulator GCR1: chromatin immunoprecipitation-chip, cellular response to heat
- GLR1 (YPL091W), glutathione-disulfide reductase GLR1: chromatin immunoprecipitation-chip, cellular response to heat
- SEC62 (YPL094C), Sec63 complex subunit SEC62: chromatin immunoprecipitation-chip, cellular response to heat
- DPC25 (YPL107W), Dpc25p: chromatin immunoprecipitation-chip, cellular response to heat
- MCO76 (YPL109C), Cqd1p: chromatin immunoprecipitation-chip, cellular response to heat
- BEM3 (YPL115C), GTPase-activating protein BEM3: chromatin immunoprecipitation-chip, cellular response to heat
- RPL5 (YPL131W), 60S ribosomal protein uL18 RPL5: chromatin immunoprecipitation-chip, cellular response to heat
- GIP3 (YPL137C), protein phosphatase regulator GIP3: chromatin immunoprecipitation-chip, cellular response to heat
- NOP53 (YPL146C), Nop53p: chromatin immunoprecipitation-chip, cellular response to heat
- YPL152W-A, uncharacterized protein: chromatin immunoprecipitation-chip, cellular response to heat
- YPL162C, uncharacterized protein: chromatin immunoprecipitation-chip, cellular response to heat
- TRE1 (YPL176C), Tre1p: chromatin immunoprecipitation-chip, cellular response to heat
- RTC6 (YPL183W-A), mitochondrial 54S ribosomal protein bL36m RTC6: chromatin immunoprecipitation-chip, cellular response to heat
- UIP4 (YPL186C), Uip4p: chromatin immunoprecipitation-chip, cellular response to heat
- MF(ALPHA)1 (YPL187W), Mf(Alpha)1p: chromatin immunoprecipitation-chip, cellular response to heat
- YIG1 (YPL201C), Yig1p: chromatin immunoprecipitation-chip, cellular response to heat
- HRR25 (YPL204W), serine/threonine protein kinase HRR25: chromatin immunoprecipitation-chip, cellular response to heat
- SRP72 (YPL210C), signal recognition particle subunit SRP72: chromatin immunoprecipitation-chip, cellular response to heat
- GRE1 (YPL223C), Gre1p: chromatin immunoprecipitation-chip, cellular response to heat
- MMT2 (YPL224C), Mmt2p: chromatin immunoprecipitation-chip, cellular response to heat
- CHP1 (YPL225W), ribosome-associated Tef1p biogenesis chaperone CHP1: chromatin immunoprecipitation-chip, cellular response to heat
- SUI3 (YPL237W), translation initiation factor eIF2 subunit beta: chromatin immunoprecipitation-chip, cellular response to heat
- HSP82 (YPL240C), Hsp90 family chaperone HSP82: chromatin immunoprecipitation-chip, cellular response to heat
- CIN2 (YPL241C), GTPase-activating protein CIN2: chromatin immunoprecipitation-chip, cellular response to heat
- DIP5 (YPL265W), dicarboxylic amino acid permease: chromatin immunoprecipitation-chip, cellular response to heat; chromatin immunoprecipitation-chip
- PBI1 (YPL272C), Pbi1p: chromatin immunoprecipitation-chip, cellular response to heat
- SAM4 (YPL273W), S-adenosylmethionine-homocysteine S-methyltransferase SAM4: chromatin immunoprecipitation-chip, cellular response to heat
- SUT2 (YPR009W), Sut2p: chromatin immunoprecipitation-chip, cellular response to heat
- MRX21 (YPR011C), Mrx21p: chromatin immunoprecipitation-chip, cellular response to heat
- YPR027C, uncharacterized protein: chromatin immunoprecipitation-chip, cellular response to heat
- RPL43A (YPR043W), 60S ribosomal protein eL43 RPL43A: chromatin immunoprecipitation-chip, cellular response to heat
- YPR063C, uncharacterized protein: chromatin immunoprecipitation-chip, cellular response to heat
- DIB1 (YPR082C), U4/U6-U5 snRNP complex subunit DIB1: chromatin immunoprecipitation-chip, cellular response to heat
- MRPL51 (YPR100W), mitochondrial 54S ribosomal protein mL43 MRPL51: chromatin immunoprecipitation-chip, cellular response to heat
- ISR1 (YPR106W), putative protein kinase ISR1: chromatin immunoprecipitation-chip, cellular response to heat
- ANT1 (YPR128C), Ant1p: chromatin immunoprecipitation-chip, cellular response to heat
- RPS23B (YPR132W), 40S ribosomal protein uS12 RPS23B: microarray RNA expression level
- KRE6 (YPR159W), beta-glucan synthesis-associated protein KRE6: chromatin immunoprecipitation-chip, cellular response to heat
- BET2 (YPR176C), Rab geranylgeranyltransferase BET2: chromatin immunoprecipitation-chip, cellular response to heat; microarray RNA expression level
- PRP4 (YPR178W), U4/U6-U5 snRNP complex subunit PRP4: chromatin immunoprecipitation-chip, cellular response to heat
- YPR196W, putative maltose-responsive transcription factor: chromatin immunoprecipitation-chip, cellular response to heat

Regulator: STP1
Regulator gene: YDR463W, Stp1p
